MNXR187778: reaction in the MetaNetX namespace

Reaction: 12-ethyl-8-isobutylbacteriochlorophyll c + diphosphate = 12-ethyl-8-isobutylbacteriochlorophyllide c + (2E,6E)-farnesyl diphosphate + H(+)
Mass and charge balanced.
Compounds:
- 12-ethyl-8-isobutylbacteriochlorophyll c (MNXM1100460; seedM:cpd31978), C52H67MgN4O4, charge 0, SMILES CCC1=C2C=C3C(CC(C)C)=C(C)C4=CC5=C([C@@H](C)O)C(C)=C6C(C)=C7[C@@H](C)[C@H](CCC(=O)OC/C=C(\C)CC/C=C(\C)CCC=C(C)C)C8=C9CC(=O)C1=C9N2[Mg](N56)(N78)~N43
- diphosphate (MNXM11; chebi:33019), HO7P2, charge -3, SMILES [H]OP(=O)([O-])OP(=O)([O-])[O-]
- 12-ethyl-8-isobutylbacteriochlorophyllide c (MNXM1100737; seedM:cpd34179), C37H42MgN4O4, charge -1, SMILES CCC1=C2C=C3C(CC(C)C)=C(C)C4=CC5=C([C@@H](C)O)C(C)=C6C(C)=C7[C@@H](C)[C@H](CCC(=O)[O-])C8=C9CC(=O)C1=C9N2[Mg](N56)(N78)~N43
- (2E,6E)-farnesyl diphosphate (MNXM1363833; chebi:175763), C15H25O7P2, charge -3, SMILES CC(C)=CCC/C(C)=C/CC/C(C)=C/COP(=O)([O-])OP(=O)([O-])[O-]
- H(+) (MNXM1; mnx:PROTON), H, charge 1, SMILES [H+]

The same reaction in each source database:
- ModelSEED rxn48041: Farnesyldiphosphate + 12-ethyl-8-isobutylbacteriochlorophyllide c = PPi + 12-ethyl-8-isobutylbacteriochlorophyll c
